SynGO synapse annotation of Arhgdia
GO-CAM causal activity model. Organism: Mus musculus.
Rationale: Fig1A: Gdi1 KO mice showed progressive reduction in the number of SVs in synaptic terminals with increasing age, reaching 50% reduction at P90 as compared to WT mice Table1(P10 and P23) & Fig2: The number of docked SVs was not significantly different between in Gdi KO versus WT mice at P90. However, the size of the reserve pool in Gdi KO mice was reduced by almost 5-fold. Fig5A-B: Schaffer collateral pathway was stimulated with a train of 300 stimuli delivered at a frequency of 10 Hz. The progressive change in fEPSP slope ratio during the train and the subsequent recovery from depression, obtained by returning the stimulation frequency to 0.1 Hz, was compared in WT and mutant slices. In WT mice, the PTP phase lasted for 2 min and was slowly and progressively replaced by a moderate depression phase lasting 11 min and reaching a depression plateau of 85.6 ± 6.7% while PTP lasted <30 s in Gdi1 KO mice, and was soon replaced by a phase of intense depression that reached a plateau level of 71.3 ± 12%. Fig 5C: A monoexponential fit of the first 3 min of the recovery phase revealed a faster decay of the PTP phase in KO slices. The authors claim that this effect could be the consequence of the strong SV depletion observed in the KO synapses by EM, which alters the SV recruitment from the releasable pool.. Experimental description: Gdi1 heterozygote females in a pure C57Bl6/N genetic background were crossed with C57Bl6/N male mice to obtain Gdi1 mutant and WT male mice littermates
Gene products: Arhgdia

Annotated activities:
1. activity of Arhgdia [PMID 18829665]
   part of: regulation of synaptic vesicle cycle (occurs in Schaffer collateral - CA1 synapse) [PMID 18829665]